# Robenidine (INN)
KEGG drug D08486

[Properties]
  Formula: C15H13Cl2N5
  Exact mass: 333.0548
  Mol weight: 334.20

[Efficacy]
  Antiprotozoal, Coccidiostat

[Comment]
  Chemical structure group: DG02902

[Cross-references]
  CAS: 25875-51-8
  PubChem: 96025172
  ChEBI: 228790
  LigandBox: D08486
  NIKKAJI: J20.068I
